A Model of Beta-cell Mass, Insulin, and Glucose Kinetics (CellML model, repository ModelEngineering/ExplorerSB)

Publication: PMID 11013117

This model runs in OpenCell and COR and the units are consistent throughout. The CellML equations are consistent with the published model, but the CellML model does not recreate the published results for unknown reasons.
ABSTRACT: Diabetes is a disease of the glucose regulatory system that is associated with increased morbidity and early mortality. The primary variables of this system are beta-cell mass, plasma insulin concentrations, and plasma glucose concentrations. Existing mathematical models of glucose regulation incorporate only glucose and/or insulin dynamics. Here we develop a novel model of beta-cell mass, insulin, and glucose dynamics, which consists of a system of three nonlinear ordinary differential equations, where glucose and insulin dynamics are fast relative to beta-cell mass dynamics. For normal parameter values, the model has two stable fixed points (representing physiological and pathological steady states), separated on a slow manifold by a saddle point. Mild hyperglycemia leads to the growth of the beta-cell mass (negative feedback) while extreme hyperglycemia leads to the reduction of the beta-cell mass (positive feedback). The model predicts that there are three pathways in prolonged hyperglycemia: (1) the physiological fixed point can be shifted to a hyperglycemic level (regulated hyperglycemia), (2) the physiological and saddle points can be eliminated (bifurcation), and (3) progressive defects in glucose and/or insulin dynamics can drive glucose levels up at a rate faster than the adaptation of the beta-cell mass which can drive glucose levels down (dynamical hyperglycemia).
The original paper reference is cited below:
A Model of Beta-cell Mass, Insulin, and Glucose Kinetics: Pathways to Diabetes, Brian Topp, Keith Promislow, Gerda de Vries, Robert M. Miura and Diane T. Finegood, 2000, Journal of Theoretical Biology, 206, 605-619. PubMed ID: 11013117

Component glucose_dynamics
  values: G = 600 mg per dl, R0 = 846 mg per dl per day, SI = 0.72 ml per microU per day, EG0 = 1.44 per day
  d(G)/dtime = R0 - (EG0 + SI * I) * G
Component insulin_dynamics
  values: I = 0 microU per ml, alpha = 2000 mg2 per dl2, sigma = 43.2 microU per ml per day, k = 432 per day
  d(I)/dtime = beta / 1 * sigma * G^2 / (alpha + G^2) - k * I
Component beta_cell_dynamics
  values: beta = 0 mg, d0 = 0.06 per day, r1 = 0.00084 dl per mg per day, r2 = 2.4e-06 dl2 per mg2 per day
  d(beta)/dtime = (r1 * G + -d0 + (-r2) * G^2) * beta